Pyruvate metabolism in Plasmodium cynomolgi strain B
Subsystem of iAM_Pc455, a genome-scale metabolic model of Plasmodium cynomolgi strain B. It holds 2 reactions and 1 gene.
The model file names no subsystems; reactions are grouped by the subsystem or pathway that their identifiers have in BiGG, VMH, KEGG or MetaCyc, so a group may be only a fragment of its pathway.

- Acetate + ATP + CoA <=> Acetyl-CoA + AMP + Diphosphate in the cytosol. Acetyl-CoA synthetase (EC 6.2.1.1), encoded by PCYB_113020.
- Glyceraldehyde 3-phosphate => Methylglyoxal + Phosphate in the cytosol. Methyglyoxylate synthase 2 (from g3p), no gene assigned.